Non-Ketotic Hyperglycinemia (SMP0000223, PW000209)

Organism: Homo sapiens
Category: Metabolite Pathway / Disease

Description
Non Ketotic Hyperglycinemeia (Glycine encephalopathy; Glycine cleavage system deficiency; NKH) is caused by mutations in several genes in the mitochondrial glycine cleavage system. These include the genes encoding P protein (GLDC), T protein (GCST), and, in one case, the H protein (GCSH). Most patients with GCE (Glycine Encephalopathy, or NKH) have a defect in the GLDC gene.The enzyme system for cleavage of glycine (glycine cleavage system), which is confined to the mitochondria, is composed of 4 protein components: P protein (a pyridoxal phosphate-dependent glycine decarboxylase), H protein (a lipoic acid-containing protein), T protein (a tetrahydrofolate-requiring enzyme), and L protein (a lipoamide dehydrogenase). NKH is characterized by accumulation of glycine in plasma, spinal fluid and urine. Symptoms include seizures, respiratory distress, mental retardation, chorea, visual impairment and hydrocephalus.

Reactions and transport
1. Betaine + Homocysteine => Dimethylglycine + L-Methionine; in Cytosol
2. Water + Dimethylglycine => Sarcosine + Formaldehyde; catalysed by Dimethylglycine dehydrogenase, mitochondrial (DMGDH); EC 1.5.8.4; in Mitochondrion
3. Water + Sarcosine => Glycine + Formaldehyde; catalysed by Sarcosine dehydrogenase, mitochondrial (SARDH); EC 1.5.8.3; in Mitochondrial Matrix
4. Acetyl-CoA + Glycine => Coenzyme A + L-2-Amino-3-oxobutanoic acid; catalysed by 2-amino-3-ketobutyrate coenzyme A ligase, mitochondrial (GCAT); EC 2.3.1.29; in Mitochondrial Matrix
5. L-2-Amino-3-oxobutanoic acid => Carbon dioxide + Aminoacetone; in Mitochondrial Inner Membrane
6. Oxygen + Water + Aminoacetone => Ammonia + Hydrogen peroxide + Pyruvaldehyde; catalysed by Amine oxidase [flavin-containing] A (MAOA); EC 1.4.3.4; in Mitochondrial Outer Membrane
7. NAD + Pyruvaldehyde => Water + Pyruvic acid + NADH; catalysed by Aldehyde dehydrogenase, mitochondrial (ALDH2); EC 1.2.1.3; in Mitochondrial Matrix
8. Glycine + Pyruvic acid <=> L-Alanine + Glyoxylic acid; catalysed by Serine--pyruvate aminotransferase (AGXT); in Mitochondrion
9. Succinyl-CoA + Glycine => Coenzyme A + 5-Aminolevulinic acid; catalysed by 5-aminolevulinate synthase, nonspecific, mitochondrial (ALAS1); EC 2.3.1.37; in Mitochondrion
10. Glycine + L-Arginine <=> Orotidylic acid + Guanidoacetic acid; catalysed by Glycine amidinotransferase, mitochondrial (GATM); EC 2.1.4.1; in Mitochondrion
11. S-Adenosylhomocysteine + Guanidoacetic acid => Creatine + S-Adenosylmethionine; catalysed by Guanidinoacetate N-methyltransferase (GAMT); EC 2.1.1.2; in Cytosol
12. Glycine + Glycyl-tRNA + Adenosine triphosphate => Adenosine monophosphate + Glycyl-tRNA(Gly) + Pyrophosphate; catalysed by Glycine--tRNA ligase (GARS1); EC 6.1.1.14; in Cytoplasm
13. S-Adenosylhomocysteine + Sarcosine <=> Glycine + S-Adenosylmethionine; catalysed by Glycine N-methyltransferase (GNMT); EC 2.1.1.20; in Cytosol
14. Adenosine triphosphate + Glyceric acid <=> Adenosine diphosphate + 3-Phosphoglyceric acid; catalysed by Glycerate kinase (GLYCTK); EC 2.7.1.31; in Cytosol
15. NAD + 3-Phosphoglyceric acid <=> NADH + Phosphohydroxypyruvic acid; catalysed by D-3-phosphoglycerate dehydrogenase (PHGDH); EC 1.1.1.95; in Cytosol
16. Phosphohydroxypyruvic acid + L-Glutamic acid <=> Oxoglutaric acid + Phosphoserine; catalysed by Phosphoserine aminotransferase (PSAT1); EC 2.6.1.52; in Cytosol
17. Phosphoserine + Water => Phosphate + L-Serine; catalysed by Phosphoserine phosphatase (PSPH); EC 3.1.3.3; in Cytosol
18. L-Serine + Homocysteine => Water + L-Cystathionine; in Cytosol
19. L-Cystathionine + Water => L-Cysteine + Ammonia + 2-Ketobutyric acid; catalysed by Cystathionine gamma-lyase (CTH); EC 4.4.1.1; in Cytosol
20. L-Serine + Pyruvic acid <=> Hydroxypyruvic acid + L-Alanine; catalysed by Serine--pyruvate aminotransferase (AGXT); in Mitochondrion
21. L-Serine => D-Serine; catalysed by Serine racemase (SRR); in Cytosol
22. Adenosine triphosphate + L-Serine + L-Seryl-tRNA => Adenosine monophosphate + L-Seryl-tRNA(Ser) + Pyrophosphate; catalysed by Serine--tRNA ligase, cytoplasmic (SARS1); EC 6.1.1.11; in Cytoplasm
23. L-Serine <=> Ammonia + Pyruvic acid; catalysed by L-serine dehydratase/L-threonine deaminase (SDS); in Cytosol
24. Tetrahydrofolic acid + L-Serine <=> Glycine + 5,10-Methylene-THF + Water; catalysed by Serine hydroxymethyltransferase, cytosolic (SHMT1); EC 2.1.2.1; in Cytosol
25. 5,10-Methylene-THF + Glycine + Water <=> L-Serine + Tetrahydrofolic acid; catalysed by Serine hydroxymethyltransferase, mitochondrial (SHMT2); EC 2.1.2.1; in Mitochondrial Matrix
26. 8-[(Aminomethyl)sulfanyl]-6-sulfanyloctanoic acid + Tetrahydrofolic acid => Ammonia + Dihydrolipoate + 5,10-Methylene-THF; catalysed by Aminomethyltransferase, mitochondrial (AMT); EC 2.1.2.10; in Mitochondrion
27. NAD + Dihydrolipoate => (R)-lipoic acid + NADH; catalysed by Dihydrolipoyl dehydrogenase, mitochondrial (DLD); EC 1.8.1.4; in Mitochondrion
28. (R)-lipoic acid + Glycine => Carbon dioxide + 8-[(Aminomethyl)sulfanyl]-6-sulfanyloctanoic acid; catalysed by Glycine dehydrogenase [decarboxylating], mitochondrial (GLDC); EC 1.4.4.2; in Mitochondrion

Linked pathways
Gluconeogenesis (SMP0000128) via 3-Phosphoglyceric acid; Sphingolipid Metabolism (SMP0000034) via L-Serine; Glycolysis (SMP0000040) via 3-Phosphoglyceric acid; Pyruvate Metabolism (SMP0000060) via Pyruvic acid; Cysteine Metabolism (SMP0000013) via L-Cysteine

Proteins
Glycine N-methyltransferase (GNMT, Q14749); Amine oxidase [flavin-containing] A (MAOA, P21397); Serine racemase (SRR, Q9GZT4); Phosphoserine aminotransferase (PSAT1, Q9Y617); Glycine dehydrogenase [decarboxylating], mitochondrial (GLDC, P23378); Glycerate kinase (GLYCTK, Q8IVS8); Cystathionine gamma-lyase (CTH, P32929); Glycine--tRNA ligase (GARS1, P41250); Phosphoserine phosphatase (PSPH, P78330); Serine--tRNA ligase, cytoplasmic (SARS1, P49591); 2-amino-3-ketobutyrate coenzyme A ligase, mitochondrial (GCAT, O75600); Dihydrolipoyl dehydrogenase, mitochondrial (DLD, P09622); Dimethylglycine dehydrogenase, mitochondrial (DMGDH, Q9UI17); Aldehyde dehydrogenase, mitochondrial (ALDH2, P05091); 5-aminolevulinate synthase, nonspecific, mitochondrial (ALAS1, P13196); Glycine amidinotransferase, mitochondrial (GATM, P50440); D-3-phosphoglycerate dehydrogenase (PHGDH, O43175); L-serine dehydratase/L-threonine deaminase (SDS, P20132); Guanidinoacetate N-methyltransferase (GAMT, Q14353); Aminomethyltransferase, mitochondrial (AMT, P48728); Serine hydroxymethyltransferase, cytosolic (SHMT1, P34896); Sarcosine dehydrogenase, mitochondrial (SARDH, Q9UL12); Serine hydroxymethyltransferase, mitochondrial (SHMT2, P34897); Serine--pyruvate aminotransferase (AGXT, P21549)

Metabolites
(R)-lipoic acid; 2-Ketobutyric acid; 3-Phosphoglyceric acid; 5,10-Methylene-THF; 5-Aminolevulinic acid; 8-[(Aminomethyl)sulfanyl]-6-sulfanyloctanoic acid; Acetyl-CoA; Adenosine diphosphate; Adenosine monophosphate; Adenosine triphosphate; Aminoacetone; Ammonia; Carbon dioxide; Coenzyme A; Creatine; D-Serine; Dihydrolipoate; Dimethylglycine; Formaldehyde; Glyceric acid; Glycine; Glyoxylic acid; Guanidoacetic acid; Homocysteine; Hydrogen peroxide; Hydroxypyruvic acid; L-2-Amino-3-oxobutanoic acid; L-Alanine; L-Arginine; L-Cystathionine; L-Cysteine; L-Glutamic acid; L-Methionine; L-Serine; NAD; NADH; Orotidylic acid; Oxoglutaric acid; Oxygen; Phosphate; Phosphohydroxypyruvic acid; Phosphoserine; Pyrophosphate; Pyruvaldehyde; Pyruvic acid; S-Adenosylhomocysteine; S-Adenosylmethionine; Sarcosine; Succinyl-CoA; Tetrahydrofolic acid; Water; Betaine

References
PMID 11592811, PMID 3930859, PMID 6683804, PMID 6336599, PMID 1943691, PMID 3418353, PMID 3387449, PMID 1886775, PMID 8561277, PMID 3582651, PMID 3562250, PMID 10712613, PMID 14702039, PMID 10591208